Families of one transporter superfamily:

1.A.72 - The Mercuric Ion Pore (Mer) Superfamily
3.A.3 - The P-type ATPase (P-ATPase) Superfamily
5.A.1 - The Disulfide Bond Oxidoreductase D (DsbD) Family
9.B.462 - The Atx1 Copper Ion Chaparone or Transport Protein (Atx1) Family

The entry described above is Heavy Metal Binding Domain (Transporter Classification Database).